Organism: Parasynechococcus marenigrum (strain WH8102)

Member: Anhydro-N-acetylmuramic acid kinase, gene anmK (SYNW2170), UniProt Q7U4A1, EC 2.7.1.170
  1,6-anhydro-N-acetyl-beta-muramate + ATP + H2O = N-acetyl-D-muramate 6-phosphate + ADP + H(+) [RHEA:24952]
  Function: Catalyzes the specific phosphorylation of 1,6-anhydro-N-acetylmuramic acid (anhMurNAc) with the simultaneous cleavage of the 1,6-anhydro ring, generating MurNAc-6-P. Is required for the utilization of anhMurNAc either imported from the medium or derived from its own cell wall murein, and thus plays a role in cell wall recycling.
  Evidence for the pathway: by sequence model

Pathway: peptidoglycan recycling (cell wall biogenesis) in Parasynechococcus marenigrum (strain WH8102).
